MNXR204286: reaction in the MetaNetX namespace

Reaction: UDP (MNXM1102128) + galactosylgloboside (MNXM1563983) = UDP-alpha-D-galactose (MNXM1104754) + globoside (MNXM1560614)
Not balanced or not checked.
Compounds:
- UDP (MNXM1102128; chebi:58223), C9H11N2O12P2, charge -3, SMILES O=C1C=CN([C@@H]2O[C@H](COP(=O)([O-])OP(=O)([O-])[O-])[C@@H](O)[C@H]2O)C(=O)N1
- galactosylgloboside (MNXM1563983; vmhM:galgbside_hs), C57H99N2O32*, charge 0, SMILES [*]C(=O)N[C@@H](CO[C@@H]1O[C@H](CO)[C@@H](O[C@@H]2O[C@H](CO)[C@H](O)[C@H](O[C@@H]3O[C@H](CO)[C@@H](O)[C@H](O[C@@H]4O[C@H](CO)[C@H](O)[C@H](O[C@H]5O[C@H](CO)[C@H](O)[C@H](O)[C@H]5O)[C@H]4O[C@@H]4O[C@@H](C)[C@@H](O)[C@@H](O)[C@@H]4O)[C@H]3NC(C)=O)[C@H]2O)[C@H](O)[C@H]1O)[C@H](O)/C=C/CCCCCCCCCCCCC
- UDP-alpha-D-galactose (MNXM1104754; chebi:66914), C15H22N2O17P2, charge -2, SMILES O=C1C=CN([C@@H]2O[C@H](COP(=O)([O-])OP(=O)([O-])O[C@H]3O[C@H](CO)[C@H](O)[C@H](O)[C@H]3O)[C@@H](O)[C@H]2O)C(=O)N1
- globoside (MNXM1560614; vmhM:gbside_hs), C56H102N2O23, charge 0, SMILES CCCCCCCCCCCCC/C=C\[C@@H](O)[C@H](CO[C@@H]1O[C@H](CO)[C@@H](O[C@@H]2O[C@H](CO)[C@H](O[C@H]3O[C@H](CO)[C@H](O)[C@H](O[C@@H]4O[C@H](CO)[C@H](O)[C@H](O)[C@H]4N=C(C)O)[C@H]3O)[C@H](O)[C@H]2O)[C@H](O)C1O)N=C(O)CCCCCCCCCCC

The same reaction in each source database:
- VMH B3GALT5g: UDP-D-galactose(2-) + globoside => h + UDP + galactosylgloboside
- VMH HMR_0809: UDP-D-galactose(2-) + globoside => h + UDP + galactosylgloboside
